# sulfide:glutathione,quinone oxidoreductase
KEGG reaction R11929

## Equation
Hydrogen sulfide + Glutathione + Quinone <=> S-Sulfanylglutathione + Hydroquinone

## Compounds
* Glutathione (C00051, C10H17N3O6S)
* Hydrogen sulfide (C00283, H2S)
* Quinone (C15602)
* Hydroquinone (C15603)
* S-Sulfanylglutathione (C17267, C10H17N3O6S2)

## Substrate-product pairs
* Glutathione / S-Sulfanylglutathione (RC02313)

## Pathways
* Sulfur metabolism (map00920)
* Metabolic pathways (map01100)
* Microbial metabolism in diverse environments (map01120)

## Enzymes
* eukaryotic sulfide quinone oxidoreductase (EC 1.8.5.8)

## Orthologs
* eukaryotic sulfide quinone oxidoreductase (SQOR, K22470): human SQOR

## Cross-references
* RHEA: 55159
